SLC35A3 (Homo sapiens): relations recorded in Recon X
The pairs below are inferred automatically from reactions and complexes. Any citations are for those, not for the pair itself.

SLC35A3 catalyses a step that follows the step catalysed by CMPK1 [PMID 1730575, 3093474, 10393322, 10462544, 11912132, 15082721 and 2 more]; DHCR24 [PMID 1730575, 3093474, 7050120, 10393322, 15082721, 15607426 and 1 more]; DPAGT1 [PMID 1730575, 3093474, 10393322, 15082721, 15607426, 15911612]; ENPP1 [PMID 1730575, 3093474, 10393322, 15082721, 15607426, 15911612]; ENPP2 [PMID 1730575, 3093474, 10393322, 15082721, 15607426, 15911612]; ENTPD4 [PMID 1730575, 3093474, 9556635, 10393322, 10393803, 10858452 and 3 more]; GALE [PMID 1730575, 3093474, 10393322, 11117433, 15082721, 15607426 and 1 more]; SLC35A2 [PMID 1730575, 3093474, 8889805, 9010752, 9399569, 9562625 and 5 more]; SLC35B4 [PMID 1730575, 3093474, 10393322, 15082721, 15607426, 15911612]; SLC35D1 [PMID 1730575, 3093474, 10393322, 11322953, 15082721, 15607426 and 1 more]; SLC35D2 [PMID 1730575, 3093474, 10393322, 15082721, 15607426, 15911612]; UCK1 [PMID 1730575, 3093474, 8812458, 10393322, 11306702, 12199906 and 3 more]; UCK2 [PMID 1730575, 3093474, 8812458, 10393322, 11306702, 12199906 and 3 more]; UGP2 [PMID 1730575, 3093474, 9119383, 10393322, 15082721, 15607426 and 1 more].
SLC35A3 catalyses a step that precedes the step catalysed by ALG5 [PMID 1730575, 3093474, 8280060, 10359825, 10393322, 15082721 and 2 more]; CMPK1 [PMID 1730575, 3093474, 10393322, 10462544, 11912132, 15082721 and 2 more]; DHCR24 [PMID 1730575, 3093474, 7050120, 10393322, 15082721, 15607426 and 1 more]; ENPP1 [PMID 1730575, 3093474, 10393322, 15082721, 15607426, 15911612]; ENPP2 [PMID 1730575, 3093474, 10393322, 15082721, 15607426, 15911612]; GALE [PMID 1730575, 3093474, 10393322, 11117433, 15082721, 15175331 and 2 more]; GYG1 [PMID 1730575, 3093474, 8602861, 9857012, 10393322, 15082721 and 3 more]; GYG2 [PMID 1730575, 3093474, 8602861, 9857012, 10393322, 15082721 and 3 more]; GYS1 [PMID 1730575, 3093474, 8602861, 9857012, 10393322, 15082721 and 3 more]; GYS2 [PMID 1730575, 3093474, 8602861, 9857012, 10393322, 15082721 and 3 more]; NT5C3A [PMID 1730575, 3093474, 10393322, 11795870, 15082721, 15607426 and 1 more]; SLC35A2 [PMID 1730575, 3093474, 8889805, 9010752, 9399569, 9562625 and 5 more]; SLC35B4 [PMID 1730575, 3093474, 10393322, 15082721, 15607426, 15911612]; SLC35D1 [PMID 1730575, 3093474, 10393322, 11322953, 15082721, 15607426 and 1 more]; SLC35D2 [PMID 1730575, 3093474, 10393322, 15082721, 15607426, 15911612]; UGDH [PMID 1730575, 3093474, 9296457, 9737970, 10393322, 15082721 and 2 more]; UGP2 [PMID 1730575, 3093474, 9119383, 10393322, 15082721, 15607426 and 1 more].
SLC35A3 controls transport of the chemical UDP-D-glucose(2-) [PMID 1730575, 3093474, 10393322, 15082721, 15607426, 15911612]; uridine 5'-monophosphate(2-) [PMID 1730575, 3093474, 10393322, 15082721, 15607426, 15911612].